The Phospholipid-mimicking Cell-penetrating Polymer (PCP) Family (TC 2.B.55)
============================================================

Transporter Classification Database family. Class 2: Electrochemical Potential-driven Transporters; subclass 2.B: Nonribosomally synthesized porters.

The Phospholipid-mimicking Cell-penetrating Polymer (PCP) Family Understanding the interactions of eukaryotic cellular membranes with nanomaterials is required to construct efficient and safe nanomedicines and for molecular bioengineering. Intracellular uptake of nanocarriers by active endocytosis limits the intracellular distribution to the endosomal compartment, impairing the intended biological actions of the cargo molecules. Nonendocytic intracellular migration is another route for nanomaterials with cationic or amphiphilic properties to evade the barrier function of plasma membranes. Direct transport of nanomaterials into cells is efficient, but this may cause cytotoxic or biocidal effects by disrupting the biological membrane barrier. Goda et al. 2020 discovered that nonendocytic internalization of synthetic amphipathic polymer-based nanoaggregates that mimic the structures of natural phospholipids can occur without inducing cytotoxicity. Analyses using a proton leakage assays indicated that the polymer enters cells by amphiphilicity-induced membrane fusion rather than by transmembrane pore formation. These noncytotoxic cell-penetrating polymers may find applications in drug delivery systems, gene transfection, cell therapies, and biomolecular engineering.